Reaction: H2O + 6-beta-Hydroxymethylpenicillanate <-> Substituted beta-amino acid (SABIO-RK)
MetaNetX Reaction: MNXR132813

Treponema pallidum: beta-lactamase (EC 3.5.2.6), TP_0574 (P29723). Source: A novel beta-lactamase activity from a penicillin-binding protein of Treponema pallidum and why syphilis is still treatable with penicillin (PMID 14747460).
  - H2O + 6-beta-Hydroxymethylpenicillanate => Substituted beta-amino acid; rate law Michaelis-Menten; recombinant; pH 7.4, 22 °C; Km(6-beta-Hydroxymethylpenicillanate) 2.5e-06 ± 6e-07 M, kcat/Km(6-beta-Hydroxymethylpenicillanate) 0.00042 ± 0.0001 M^-1 s^-1, concentration(6-beta-Hydroxymethylpenicillanate) 2e-06 to 5e-05 M, concentration(unknown compound) 2e-08 M, kcat 10.6 ± 0.9 s^-1